Pathway figure: Autocrine insulin pathway signaling regulates actin dynamics in cell wound repair
Paper: Autocrine insulin pathway signaling regulates actin dynamics in cell wound repair. Mitsutoshi Nakamura, et al. PLoS Genet. 2020 Dec;16(12):e1009186. PMC7758051, F10

Caption: Wounding of the cell cortex leads an rush of calcium into the cytoplasm developing locales of increased calcium concentration known as microdomains. To plug the hole, elevated calcium levels initiate exocytotic programs to recruit vescles to the wound area, forming a plug while simultaneously releasing insulin-like peptide 104 (ilp4) into the perivitelline space. Ilp4 is recognized by the insulin receptor (InR) where it binds and activates the IIS pathway. Subsequent phosphorylation events downstream of InR, ultimately activate downstream effectors including the actin remodelers Chickadee and Girdin to repair and restore the cortex back to its normal state.
